Transcription factor: KLF5 (KLF transcription factor 5)
Organism: Homo sapiens
Source: CollecTRI
Content: signed transcription factor to target gene interactions collected from curated and text-mined resources

Activated targets (27):
- BIRC5 (baculoviral IAP repeat containing 5): DoRothEA-A, ExTRI, HTRI, NTNU curated, TRRUST; PMID 16595680, 23869764
- CCNA2 (cyclin A2): ExTRI, NTNU curated; PMID 21566082
- CCNB1 (cyclin B1): TRRUST; PMID 21951574
- CCND1 (cyclin D1): ExTRI, GEREDB, TRRUST; PMID 14726538, 15077182, 16102754, 17178721, 19189969, 20037604, 21953463
- CCNE1 (cyclin E1): ExTRI, NTNU curated; PMID 22584587
- CD55 (CD55 molecule (Cromer blood group)): ExTRI, GEREDB, NTNU curated; PMID 18435741
- CDK1 (cyclin dependent kinase 1): ExTRI, NTNU curated; PMID 17178721
- CDT1 (chromatin licensing and DNA replication factor 1): ExTRI, NTNU curated; PMID 21566082
- CXCR4 (C-X-C motif chemokine receptor 4): TRRUST; PMID 19460858
- E2F3 (E2F transcription factor 3): NTNU curated; PMID 21566082
- EGR1 (early growth response 1): NTNU curated; PMID 16102021
- F3 (coagulation factor III, tissue factor): GEREDB; PMID 10865841
- FASN (fatty acid synthase): ExTRI, GEREDB, NTNU curated, TRRUST; PMID 18774944
- FGFBP1 (fibroblast growth factor binding protein 1): ExTRI, TRRUST; PMID 19668233, 20484041, 22632819
- HIF1A (hypoxia inducible factor 1 subunit alpha): TRRUST; PMID 23880760
- ICAM1 (intercellular adhesion molecule 1): GEREDB; PMID 16500892
- ITGB2 (integrin subunit beta 2): TRRUST; PMID 22632819
- MMP9 (matrix metallopeptidase 9): ExTRI, NTNU curated, TRRUST; PMID 18617520
- MYC (MYC proto-oncogene, bHLH transcription factor): ExTRI, GEREDB, NTNU curated; PMID 19684017
- NOS2 (nitric oxide synthase 2): ExTRI, NTNU curated; PMID 16102021
- NOTCH1 (notch receptor 1): TRRUST; PMID 21868761
- PDGFA (platelet derived growth factor subunit A): ExTRI, NTNU curated; PMID 14573617, 15098654, 15668237, 16102021, 16224062, 21953463
- PDGFB (platelet derived growth factor subunit B): ExTRI, GEREDB, NTNU curated; PMID 14711826, 16102021
- PPARG (peroxisome proliferator activated receptor gamma): ExTRI, NTNU curated, SIGNOR; PMID 16054042
- SERPINE1 (serpin family E member 1): ExTRI, GEREDB, NTNU curated; PMID 10865841, 16102021
- TAGLN (transgelin): ExTRI, NTNU curated; PMID 10954723
- VEGFA (vascular endothelial growth factor A): ExTRI, NTNU curated; PMID 16102021, 18617520

Repressed targets (6):
- MYOCD (myocardin): ExTRI, NTNU curated; PMID 24060351
- FOXA1 (forkhead box A1): ExTRI, NTNU curated; PMID 23266329
- GSTP1 (glutathione S-transferase pi 1): ExTRI, GEREDB, NTNU curated; PMID 12186428
- KLF4 (KLF transcription factor 4): ExTRI, GEREDB, NTNU curated; PMID 12087155
- SOX9 (SRY-box transcription factor 9): ExTRI, NTNU curated; PMID 23266329, 24440658
- ABCG2 (ATP binding cassette subfamily G member 2 (JR blood group)): ExTRI, NTNU curated; PMID 20639455

Targets with no sign in the literature, counted as activated by default (43):
- ANP32B (acidic nuclear phosphoprotein 32 family member B): ExTRI; PMID 18039846
- APLN (apelin): ExTRI; PMID 23992409
- B3GNT9 (UDP-GlcNAc:betaGal beta-1,3-N-acetylglucosaminyltransferase 9): ExTRI; PMID 12576331
- CDKN1A (cyclin dependent kinase inhibitor 1A): ExTRI, NTNU curated; PMID 19628677, 21383775
- CDKN2B (cyclin dependent kinase inhibitor 2B): ExTRI, TRRUST; PMID 19056724, 19419955
- CEBPA (CCAAT enhancer binding protein alpha): ExTRI, NTNU curated; PMID 18391014
- CTSD (cathepsin D): ExTRI; PMID 19569049
- DCN (decorin): ExTRI; PMID 16006653
- DHCR24 (24-dehydrocholesterol reductase): ExTRI; PMID 23050906
- DYM (dymeclin): ExTRI; PMID 12970361
- EGF (epidermal growth factor): ExTRI; PMID 24126055
- EGFR (epidermal growth factor receptor): ExTRI; PMID 17158781
- FOXO1 (forkhead box O1): TRRUST; PMID 21487104
- GADD45G (growth arrest and DNA damage inducible gamma): ExTRI; PMID 16006653
- GC (GC vitamin D binding protein): ExTRI; PMID 11908639
- GPS2 (G protein pathway suppressor 2): ExTRI; PMID 11217081
- GRHL3 (grainyhead like transcription factor 3): ExTRI, NTNU curated; PMID 21803035
- GZMA (granzyme A): ExTRI; PMID 10417400
- HFE (homeostatic iron regulator): ExTRI; PMID 22584587
- HK1 (hexokinase 1): ExTRI; PMID 24584857
- HK3 (hexokinase 3): ExTRI; PMID 24584857
- IBSP (integrin binding sialoprotein): ExTRI; PMID 15722554
- ILK (integrin linked kinase): ExTRI; PMID 18450752
- KLF5 (KLF transcription factor 5): ExTRI; PMID 12568725, 16102021, 17178721, 19240162, 21566082, 24440658
- LAMA1 (laminin subunit alpha 1): ExTRI, NTNU curated; PMID 14634001
- LTF (lactotransferrin): ExTRI; PMID 10572182
- MAOB (monoamine oxidase B): ExTRI; PMID 11259630, 15279563
- MAP3K14 (mitogen-activated protein kinase kinase kinase 14): ExTRI; PMID 16006653
- MAPK1 (mitogen-activated protein kinase 1): ExTRI; PMID 19628677
- MYH10 (myosin heavy chain 10): ExTRI; PMID 10417400, 10865841, 11795310
- MYH11 (myosin heavy chain 11): TRRUST; PMID 12707992
- MYH14 (myosin heavy chain 14): ExTRI, GEREDB, NTNU curated; PMID 10865841
- NLRP3 (NLR family pyrin domain containing 3): ExTRI; PMID 20086047
- PIAS1 (protein inhibitor of activated STAT 1): ExTRI; PMID 17178721
- PIM1 (Pim-1 proto-oncogene, serine/threonine kinase): ExTRI; PMID 17603560
- PLAT (plasminogen activator, tissue type): ExTRI; PMID 12113473
- PLG (plasminogen): ExTRI; PMID 21566082
- RARA (retinoic acid receptor alpha): ExTRI; PMID 16102021
- REG1A (regenerating family member 1 alpha): ExTRI, NTNU curated; PMID 24440658
- SHH (sonic hedgehog signaling molecule): ExTRI; PMID 23266329
- SMURF2 (SMAD specific E3 ubiquitin protein ligase 2): ExTRI; PMID 21953463
- SOX17 (SRY-box transcription factor 17): ExTRI; PMID 20980403
- TCL1A (TCL1 family AKT coactivator A): ExTRI; PMID 22608532
